MNXR180891: Alpha-1,2-mannosyltransferase (doldpglcnacglcnacman(man)manmanman)

Reaction: GDP (MNXM1103285) + PP-Dol(-a1)GlcNAc(4-b1)GlcNAc(4-b1)Man[(6-a1)Man](3-a1)Man(2-a1)Man(2-a1)Man (MNXM148456) = GDP-alpha-D-mannose (MNXM1104188) + PP-Dol(-a1)GlcNAc(4-b1)GlcNAc(4-b1)Man[(6-a1)Man](3-a1)Man(2-a1)Man (MNXM148455)
Not balanced or not checked.

The same reaction in each source database:
- BiGG G12MT2 (Alpha-1,2-mannosyltransferase (doldpglcnacglcnacman(man)manmanman)): GDP C10H12N5O11P2 + H+ + PP-Dol(-a1)GlcNAc(4-b1)GlcNAc(4-b1)Man[(6-a1)Man](3-a1)Man(2-a1)Man(2-a1)Man = GDP-D-mannose + PP-Dol(-a1)GlcNAc(4-b1)GlcNAc(4-b1)Man[(6-a1)Man](3-a1)Man(2-a1)Man
- ModelSEED rxn35294 (alpha-1,2-mannosyltransferase (doldpglcnacglcnacman(man)manmanman); R_G12MT2): GDP-mannose + PP-Dol(-a1)GlcNAc(4-b1)GlcNAc(4-b1)Man[(6-a1)Man](3-a1)Man(2-a1)Man = GDP + H+ + PP-Dol(-a1)GlcNAc(4-b1)GlcNAc(4-b1)Man[(6-a1)Man](3-a1)Man(2-a1)Man(2-a1)Man
